MNXR135417: reaction in the MetaNetX namespace

Reaction: parathion + 6 e(-) = aminoparathion + 2 H2O
Not balanced or not checked.
Compounds:
- parathion (MNXM2552; chebi:27928), C10H14NO5PS, charge 0, SMILES CCOP(=S)(OCC)OC1=CC=C([N+](=O)[O-])C=C1
- e(-) (MNXM861; chebi:10545)
- aminoparathion (MNXM6169; chebi:28055), C10H16NO3PS, charge 0, SMILES CCOP(=S)(OCC)OC1=CC=C(N)C=C1
- H2O (WATER; mnx:WATER), H2O, charge 0, SMILES [H]O[H]

The same reaction in each source database:
- ModelSEED rxn06902: 6 H+ + DNTP + 6 e- = 2 H2O + Aminoparathion
